Curated chemical-gene interactions, Comparative Toxicogenomics Database
Organism: Cynoscion nebulosus

The compound results in increased expression of mRNA:
- CYP1A (PMID 24283371)

Compound: Water Pollutants, Chemical (MeSH D014874)
